1,4-dihydroxy-2-naphthoate biosynthesis

Organism: Arabidopsis thaliana
Source: AraCyc 15.0

Reactions in order:
1. chorismate => isochorismate (EC 5.4.4.2; ISOCHORSYN-RXN)
   enzyme: isochorismate synthase, encoded by ICS1 (AT1G74710.2); evidence: experimental, PMID 11734859. Note: It was shown that salicylic acid in mutant Arabidopsis plants is catalyzed via isochorismate and that the gene involved encodes an isochorismate synthase (ICS) [PMID 11734859].
   enzyme: isochorismate synthase, encoded by ICS2 (AT1G18870.1); evidence: computational, experimental, PMID 18451262, 11734859
2. H+ + isochorismate + 2-oxoglutarate => 2-succinyl-5-enolpyruvoyl-6-hydroxy-3-cyclohexene-1-carboxylate + CO2 (EC 2.2.1.9; 2.5.1.64-RXN)
   enzyme: 2-succinyl-6-hydroxy-2,4-cyclohexadiene-1-carboxylate synthase, encoded by AT1G68890.1; evidence: author statement, experimental, PMID 16617180
3. 2-succinyl-5-enolpyruvoyl-6-hydroxy-3-cyclohexene-1-carboxylate => (1R,6R)-6-hydroxy-2-succinylcyclohexa-2,4-diene-1-carboxylate + pyruvate (EC 4.2.99.20; RXN-9310)
   enzyme: 2-succinyl-6-hydroxy-2,4-cyclohexadiene-1-carboxylate synthase, encoded by AT1G68890.1; evidence: computational
4. (1R,6R)-6-hydroxy-2-succinylcyclohexa-2,4-diene-1-carboxylate => 2-succinylbenzoate + H2O (EC 4.2.1.113; O-SUCCINYLBENZOATE-COA-SYN-RXN)
   enzyme: o-succinylbenzoate synthase, encoded by AT1G68890.1; evidence: author statement, experimental, PMID 16617180
5. ATP + 2-succinylbenzoate + coenzyme A => 4-(2'-carboxyphenyl)-4-oxobutyryl-CoA + AMP + diphosphate (EC 6.2.1.26; O-SUCCINYLBENZOATE-COA-LIG-RXN)
   enzyme: o-succinylbenzoate-CoA ligase, encoded by AT1G30520.1; evidence: experimental, PMID 18208520
6. H+ + 4-(2'-carboxyphenyl)-4-oxobutyryl-CoA => 1,4-dihydroxy-2-naphthoyl-CoA + H2O (EC 4.1.3.36; NAPHTHOATE-SYN-RXN)
   enzyme: 1,4-dihydroxy-2-naphthoyl-CoA synthase, encoded by AT1G60550.1; evidence: computational
7. 1,4-dihydroxy-2-naphthoyl-CoA + H2O => H+ + 2-carboxy-1,4-naphthoquinol + coenzyme A (EC 3.1.2.28; RXN-9311)
   enzyme: 1,4-dihydroxy-2-naphthoyl-CoA thioesterase, encoded by DHNAT2 (AT5G48950.1); located in peroxisome; evidence: experimental, PMID 22372525. Note: In an in vitro assay performed with 90 µM DHNA-CoA, DHNAT2 has a specific activity of 118 +/- 23 µmol h^-1 mg^-1 protein [PMID 22372525].
   enzyme: 1,4-dihydroxy-2-naphthoyl-CoA thioesterase, encoded by DHNAT1 (AT1G48320.1); located in peroxisome; evidence: experimental, PMID 22372525. Note: In an in vitro assay performed with 90 µM DHNA-CoA, DHNAT1 has a specific activity of 74 +/- 21 µmol h^-1 mg^-1 protein [PMID 22372525].
   enzyme: 1,4-dihydroxy-2-naphthoyl-CoA thiolesterase, encoded by AT1G68890.1; evidence: author statement, experimental, PMID 16617180

Genes (7): EDS16, ICS2, PHYLLO, AAE14, ECHID, DHNAT2, DHNAT1

Identifier: PWY-5837
Pathway class: 1,4-Dihydroxy-2-Naphthoate Biosynthesis
Linked pathways: 2-carboxy-1,4-naphthoquinol -> phylloquinol biosynthesis
Key reactions: O-SUCCINYLBENZOATE-COA-LIG-RXN
Evidence: experimental
References: PMID 7262311

Summary:
2-carboxy-1,4-naphthoquinol is a branch point metabolite leading to the biosynthesis of menaquinone (vitamin K2, in bacteria), phylloquinone (vitamin K1 in plants), and many plant pigments, including some two-ring naphthoquinones (such as lawsone and juglone) and the three-ring anthraquinones (such as alizarin and munjistin). These pigments are mostly found in Rubiaceae, where at least some of them are phytoalexins involved in plant defense. Many of these pigments were used as dyes since the early human history.

The benzenoid ring (or A ring) of 1,4-dihydroxy-2-naphthoate is derived from chorismate, derived via the shikimate pathway. The quinone ring (or B ring) is formed by addition of 2-oxoglutarate.
